Pathway figure: Autophagy-related common pathway in neurodevelopmental disorders
Paper: Neuronal Autophagy and Neurodevelopmental Disorders. Kyung-Min Lee, et al. Exp Neurobiol. 2013 Sep;22(3):133-142. PMC3807000, F2
Automatic matches of the figure's words to Homo sapiens gene names (unchecked): PTEN, TSC1, TSC2, NF1, MTOR
Automatic matches of the figure's words to Mus musculus gene names (unchecked): ac, Pten, Tsc1, Tsc2, ras, Mtor

Caption: Autophagy-related common pathway in neurodevelopmental disorders. Activation of PI3K-Atk signaling suppresses TSC1 and TSC2 complex leading to inactivation of Rheb (isoform of Ras superfamily) and release of mTOR from mTORC1 (mTOR complex 1). Dysfunctions of FMRP as a PIKE (PI3K enhancer) repressor in fragile X syndrome and TSC1/TSC2 as an mTOR repressor in tuberous sclerosis produce defects of neuronal development and synaptic plasticity with autistic behavioral phenotypes. In autism, mutations of PTEN (phosphatase and tensin homolog deleted on chromosome ten) also induce abnormal hyperactivity of PI3K/mTOR signaling pathway. Besides mTOR-dependent pathway, mTOR-independent pathway such as Epac2-Rap signaling affects neurite formation and autism phenotypes. Epac2, autism candidate gene RAPGEF4, is activated by cAMP binding and then changes an inactivated form to activated form of Rap which can regulate calpain via PLCε pathway. Neurofibromin encoded by NF1 normally leads to inactivation of Ras. However, mutations of neurofibromin in Neurofibromatosis 1 causes overactivation of Ras/ERK and PI3K signaling, leading to inactivation of TSC1/TSC2 complex and release of mTOR from Rheb suppression.
